MT1A: pathway-derived functional interactions
Reactome functional interaction network. Organism: Homo sapiens.

- MT1A is acted on by [expression control] FOS, JUN, TFAP2A.